Statin therapy for cancer
Pleiotropic use of Statins as non-lipid-lowering drugs. Qijia Zhang, et al. Int J Biol Sci. 2020;16(14):2704-2711. PMC7586431, F5

Statin therapy for cancer. When statins enter cells and block HMG-CoA reductase activity, the mevalonate pathway end product, RhoA is depleted. Depression of RhoA can affect the stability of the cytoskeleton, further prevent the YAP entering cell nucleus, here, YAP will drive transcription of target genes with TEAD to promote the tumor tissue growth. At the same time, KRAS is another important downstream molecule in the mevalonate pathway, which can activate the MAPK signal to accelerate cell proliferation, thus restraining KRAS will delay cancer cell proliferation. In addition to the mevalonate pathway, statins could directly depress the AKT signal, effect the synthesis and degradation p21 and p27, at last block the cell cycle progression. Besides, statin can activate caspase-8, caspase-3 and caspase-9 to induce apoptosis, and suppress angiogenesis by inhibiting TNF-α.

Text mining of the figure suggests these Homo sapiens genes: CASP3, MTOR, KRAS, RHOA, TF
Text mining of the figure suggests these Mus musculus genes: Mtor, Kras, Rhoa, Apk
